Effects of BZ and emodin on the COX2 signaling pathway
Emodin inhibits benzidine-enhanced survival and migration of upper urinary tract urothelial carcinoma cells by targeting the PKA/COX2 signaling pathway. Yanyang Jin, et al. Int J Oncol. 2024 Nov;65(5). PMC11419409, F9

Schematic diagram of the effects of BZ and emodin on the COX2 signaling pathway. BZ, benzidine; cAMP, cyclic adenosine monophosphate; COX2, cyclooxygenase 2; EPs, prostaglandin E receptors; PGE2, prostaglandin E2; PKA, protein kinase A

Text mining of the figure suggests these Homo sapiens genes: CAMP
